SNX9 (sorting nexin 9)
Signalling relations curated in SPIKE. Organism: Homo sapiens.

- Upstream: MYC inhibits (-) SNX9 by transcription regulation. MYC putative target genes [Zeller 2006, PMID 17093053]
- Interacts with: DNM2 [PMID 15703209]; PALS2 (Y2H) [PMID 15231747]; RNPS1 (Y2H) [PMID 17145710]; TNK2 [PMID 11799118]; DNM1 (IP) [PMID 15703209]; ZNF165 (Y2H) [PMID 16189514]; ZNF24 (Y2H) [PMID 16189514]; ZSCAN20 (Y2H) [PMID 16189514]; CFTR (Y2H) [PMID 17145710]; FASLG (IP) [PMID 19807924]; MPHOSPH6 (IP) [PMID 16189514]; ZKSCAN7 (Y2H) [PMID 16189514]; SYNJ1 [PMID 16137687]; ZNF263 (Y2H) [PMID 16189514]; SOS2 (Y2H) [PMID 17145710]; SOS1 (Y2H) [PMID 17145710]; LMAN1 [PMID 15703209]; ADAM15 (IP) [PMID 10531379, 16189514, 16374509]